Organism: Homo sapiens
Source: CORUM
Cell line: HUVECs
Purification: anti bait coimmunoprecipitation
Reference: PMID 10692392

Subunits (2):
- SH2D2A (SH2 domain containing 2A): SH2 domain-containing protein 2A
- KDR (kinase insert domain receptor): Vascular endothelial growth factor receptor 2

Complex: KDR-SH2D2A complex
The VEGF receptor-associated protein (VRAP, SH2D2A ) binds the cytoplasmic domain of KDR and the presence of VEGF promotes the association of VRAP with KDR. The authors assume, that VRAP is an adaptor protein that recruits cytoplasmic signaling proteins such as phospholipase C and phosphatidylinositol 3-kinase to KDR.
Synonyms: VEGFR2-VRAP complex
Functions: cell surface receptor protein tyrosine kinase signaling pathway; cellular response to vascular endothelial growth factor stimulus; vascular endothelial growth factor signaling pathway; regulation of angiogenesis; vascular endothelial growth factor receptor signaling pathway
